Curated chemical-gene interactions, Comparative Toxicogenomics Database
Organism: organism not stated

Interactions in context:
- CYP24A1 protein results in increased degradation of the compound (PMID 15781002)
- CYP27B1 protein results in increased activity of the compound (PMID 15781002)

Compound: 1,25-dihydroxyvitamin D (MeSH C097949)
